peramine, intermediate 1, intermediate 2 biosynthetic gene cluster from Metarhizium rileyi (MIBiG BGC0002166)

Organism: Metarhizium rileyi (NCBI taxon 1649241)
Biosynthetic class: NRPS, Type I
Locus: MH938357.1
Annotation: completeness unknown, quality questionable.

Compounds
peramine: SMILES CN1C(=CN2C=CC=C2C1=O)CCCN=C(N)N; database ids pubchem:114748
intermediate 1: SMILES CN(C(C1CCC=N1)=O)C(CCCNC(N)=N)C=O
intermediate 2: SMILES CN1C(CCCNC(N)=N)C=[N+]2C=CCC2C1=O

Genes, in cluster order
perA (AZC86156.1; 2798 aa, + strand): peramine synthetase. predicted role: biosynthetic; domain order AMP-binding - PCP - Condensation_DCL - AMP-binding - nMT - PCP - NAD_binding_4

Assembly line
Modules named Unk have no recorded position, so they may be out of order or listed twice.
Module Unk01 on perA (NRPS type1): adenylation selecting 1-pyrroline-5-carboxylic acid [Structure-based inference; Homology]
Module Unk02 on perA (NRPS type1): adenylation selecting arginine [Structure-based inference; Homology]

References: PMID 30452111, doi:10.1111/1462-2920.14483